Compound: Amicoumacin A 2-phosphate
KEGG compound C22232

Properties
* Formula: C20H30N3O10P
* Exact mass: 503.1669
* Mol weight: 503.44

Reactions
* ATP + Amicoumacin A <=> ADP + Amicoumacin A 2-phosphate (R12530, EC 2.7.1.230)
* Amicoumacin A 2-phosphate + H2O <=> Amicoumacin A + Orthophosphate (R12531, EC 3.1.3.107)

Cross-references
* PubChem: 405226423
* ChEBI: 182020
